LINC01424 (Homo sapiens): relations recorded in Comparative Toxicogenomics Database

LINC01424 is affected by S-(1,2-dichlorovinyl)-L-cysteine [PMID 35811015]; lipopolysaccharide [PMID 35811015].